Curated chemical-gene interactions, Comparative Toxicogenomics Database
Organism: Rattus norvegicus

Interactions in context:
- [Nifedipine co-treated with omega-Conotoxin GVIA co-treated with the compound] inhibits the reaction [Potassium Chloride affects the expression of FOS mRNA] (PMID 20211981)
- [Nifedipine co-treated with omega-Conotoxin GVIA co-treated with the compound] promotes the reaction [Potassium Chloride results in increased expression of KCNA1 mRNA] (PMID 20211981)
- [Nifedipine co-treated with omega-Conotoxin GVIA co-treated with the compound] inhibits the reaction [Potassium Chloride results in increased expression of KCNC3 mRNA] (PMID 20211981)
- the compound inhibits the reaction [Potassium Chloride results in increased secretion of SCT protein] (PMID 16888165)

Effects on cell and tissue processes:
- the compound inhibits the reaction [[4-Aminopyridine co-treated with Calcium Chloride] results in increased glutamate secretion], in Cerebral Cortex, Synaptosomes (PMID 33621091)
- typhaneoside promotes the reaction [the compound inhibits the reaction [[4-Aminopyridine co-treated with Calcium Chloride] results in increased glutamate secretion]], in Cerebral Cortex, Synaptosomes (PMID 33621091)
- cycloheterophyllin promotes the reaction [the compound inhibits the reaction [4-Aminopyridine results in increased positive regulation of glutamate secretion, neurotransmission]], in Hippocampus, Synaptosomes (PMID 31264847)
- the compound inhibits the reaction [4-Aminopyridine results in increased positive regulation of glutamate secretion, neurotransmission], in Hippocampus, Synaptosomes (PMID 31264847)

Compound: omega-Agatoxin IVA (MeSH D020867)
